Organism: Arabidopsis thaliana
Source: ATRM (Arabidopsis Transcriptional Regulatory Map)

Activated targets (3):
- ALMT1 (AT1G08430), aluminum-activated malate transporter 1: PMID 19704731, 17535918, 18752686, 18826429
- POP2 (AT3G22200), Pyridoxal phosphate (PLP)-dependent transferases superfamily protein: PMID 19321711
- GDH2 (AT5G07440), glutamate dehydrogenase 2: PMID 19321711

Regulon: STOP1 regulon
Regulator gene: AT1G34370, C2H2 and C2HC zinc fingers superfamily protein
